Pathway: hydrogen sulfide biosynthesis
Organism: Actinobacillus pleuropneumoniae serotype 5b (strain L20)

Class: Sulfur metabolism

Sub-pathway: hydrogen sulfide from sulfite (NADPH route)
Step 1 of 1: Sulfite reductase [NADPH] hemoprotein beta-component, gene cysI (APL_1842), UniProt A3N3D8, EC 1.8.1.2
  hydrogen sulfide + 3 NADP(+) + 3 H2O = sulfite + 3 NADPH + 4 H(+) [RHEA:13801]
  Cofactors: siroheme, [4Fe-4S] cluster
  Evidence for the pathway: by sequence model
